DHX58 (DEXH (Asp-Glu-X-His) box polypeptide 58)
Signalling relations curated in SPIKE. Organism: Homo sapiens.

Interacts with: AP2B1 (Y2H) [PMID 16189514]